Reaction: S-adenosyl-L-methionine:25S rRNA (adenine2142-N1)-methyltransferase
KEGG reaction R10497
Also called: S-adenosyl-L-methionine:25S rRNA (adenine645-N1)-methyltransferase

[Equation]
S-Adenosyl-L-methionine + Adenine in rRNA <=> S-Adenosyl-L-homocysteine + N1-Methyladenine in rRNA

[Compounds]
* S-Adenosyl-L-methionine (C00019, C15H22N6O5S)
* S-Adenosyl-L-homocysteine (C00021, C14H20N6O5S)
* N1-Methyladenine in rRNA (C20647, C11H16N5O7P(C5H8O6PR)n(C5H8O6PR)n)
* Adenine in rRNA (C20648, C10H14N5O7P(C5H8O6PR)n(C5H8O6PR)n)

[Substrate-product pairs]
* S-Adenosyl-L-methionine / S-Adenosyl-L-homocysteine (RC00003)
* N1-Methyladenine in rRNA / Adenine in rRNA (RC03171)

[Enzymes]
* 25S rRNA (adenine2142-N1)-methyltransferase (EC 2.1.1.286)
* 25S rRNA (adenine645-N1)-methyltransferase (EC 2.1.1.287)

[Comment]
* The enzyme ec 2.1.1.286 methylates adenine2142 at N1 in 25S rRNA.
* The enzyme ec 2.1.1.287 methylates adenine645 at N1 in 25S rRNA.

[Cross-references]
* RHEA: 43787 43795
